A pathway in Homo sapiens.

Steps of the pathway (the order is not curated; it follows the arrows of the diagram):
1. (WNT1, WNT10A, WNT10B, WNT7A, WNT16, WNT6, WNT5A, WNT2B, WNT11, WNT4, WNT3A, WNT5B, WNT9B, WNT2, WNT3, WNT7B) -> (FZD1, FZD8, FZD4, FZD2, FZD7, FZD9, FZD5, FZD6, FZD3)
2. (WNT1, WNT10A, WNT10B, WNT7A, WNT16, WNT6, WNT5A, WNT2B, WNT11, WNT4, WNT3A, WNT5B, WNT9B, WNT2, WNT3, WNT7B) -> (LRP5, LRP6, FZD1, FZD8, FZD4, FZD2, FZD7, FZD9, FZD5, FZD6, FZD3)
3. (FZD1, FZD8, FZD4, FZD2, FZD7, FZD9, FZD5, FZD6, FZD3) -> (DVL2, DVL3, DVL1)
4. (DVL2, DVL3, DVL1) -> Calcium
5. (DVL2, DVL3, DVL1) -> (MAPK9, MAPK10, MAPK8)
6. (DVL2, DVL3, DVL1) -> RHOA
7. Calcium -> Cytoskeleton / planar cell polarity
8. (MAPK9, MAPK10, MAPK8) -> Cytoskeleton / planar cell polarity
9. RHOA -> Cytoskeleton / planar cell polarity
10. (LRP5, LRP6, FZD1, FZD8, FZD4, FZD2, FZD7, FZD9, FZD5, FZD6, FZD3) -> (DVL2, DVL3, DVL1)
11. (DVL2, DVL3, DVL1) -> CTNNB1
12. CTNNB1 -> Transcription [nucleus]
13. NPHP3:INVS complex -| (DVL2, DVL3, DVL1)
14. NPHP3:INVS complex -| (DVL2, DVL3, DVL1) (dashed line; Proposed Inhibition)

Gene products (37): NPHP3, RHOA, CTNNB1, INVS, LRP5, LRP6, WNT1, WNT10A, WNT10B, WNT7A, WNT16, WNT6, WNT5A, WNT2B, WNT11, WNT4, WNT3A, WNT5B, WNT9B, WNT2, WNT3, WNT7B, FZD1, FZD8, FZD4, FZD2, FZD7, FZD9, FZD5, FZD6, FZD3, DVL2, DVL3, DVL1, MAPK9, MAPK10, MAPK8

Small molecules: Calcium

Pathway name: Wnt signaling in kidney disease
Organism: Homo sapiens. WikiPathways WP4150.
This pathway was inferred from Mus musculus pathway WP3857 (rev 90797)] with a 100.0% conversion rate.
Classified as: Wnt signaling, the planar cell polarity pathway; signaling pathway; kidney disease; Wnt signaling pathway; disease pathway

This pathway is modeled after Figure 5 of the article "Glomerulocystic kidney disease" (Bissler, et al. 2010). The gene product Wnt signals two different paths titled canonical and non-canonical. The non-canonical path is mediated by the membrane bound protein Disheveled (Dvl) which then controls the planar cell Polarity. The canonical path on the other hand is mediated by the cytoplasmic protein Disheveled (Dvl) and then is effected through b-catenin transcription. The complex of Nphp2 and Nphp3 seem to help facilitate the process by controlling the Wnt signaling.  Bergmann, et al. (2008) showed that Nphp3 deficiency in Xenopus resulted to planar cell polarity defects.

Proteins on this pathway have targeted assays available via the CPTAC Assay Portal.

Diagram labels: Non-canonical; Canonical; Cytoplasmic disheveled; Membrane-bound disheveled
References:
- Bissler JJ et al. (2010) Glomerulocystic kidney disease. Pediatr Nephrol. PMID 20091054
- Bergmann C et al. (2008) Loss of nephrocystin-3 function can cause embryonic lethality, Meckel-Gruber-like syndrome, situs inversus, and renal-hepatic-pancreatic dysplasia. Am J Hum Genet. PMID 18371931